Possible Homo sapiens genes, matched automatically to the figure's text: TYR

Caption: The synthetic pathway from glycerol to 3,4-DHPAA has been previously reported. In the previous system, norcoclaurine synthase (NCS) was used for THP synthesis. However, this system was constructed without NCS as described in the Discussion. The (R,S)-THP synthetic pathway employed two strains, dopamine production strain (red blanket) and monoamine oxidase expression strain (blue blanket). AroGfbr, feedback-inhibition-resistant (fbr) 3-deoxy-D-arabino-heptulosonate-7-phosphate synthase; TyrAfbr, fbr-chorismate mutase/prephenate dehydrogenase; PpsA, phosphoenolpyruvate synthetase; TktA, transketolase; TYR, tyrosinase of Ralstonia solanacearum; DODC, DOPA decarboxylase of Pseudomonas putida; MAO, monoamine oxidase of Micrococcus luteus.
Paper: (R,S)-Tetrahydropapaveroline production by stepwise fermentation using engineered Escherichia coli. Akira Nakagawa, et al. Sci Rep. 2014;4:6695. PMC4204043, F1
Pathway figure: (R,S)-Tetrahydropapaveroline production by stepwise fermentation using engineered Escherichia coli
